hsa-miR-526c
Organism: Homo sapiens
Identifier: MIMAT0002831

Regulation collected from pathway and interaction resources:
1. IL6 (Interleukin-6) regulates transcription of hsa-miR-526c [TransmiR; PMID 20233879]